Oxidative phosphorylation in Helicobacter pylori (Campylobacter pylori)

Class: Energy metabolism

Member: Cbb3-type cytochrome c oxidase subunit CcoP, gene ccoP, UniProt O87196
  Cofactors: heme c
  Location: Cell inner membrane; Multi-pass membrane protein
  Function: C-type cytochrome. Part of the cbb3-type cytochrome c oxidase complex. CcoP subunit is required for transferring electrons from donor cytochrome c via its heme groups to CcoO subunit. From there, electrons are shuttled to the catalytic binuclear center of CcoN subunit where oxygen reduction takes place. The complex also functions as a proton pump (By similarity).
  Evidence for the pathway: by similarity
